Left side:
- N-eicosanoyl-sn-glycero-3-phosphoethanolamine [N-icosanoyl-sn-glycero-3-phosphoethanolamine(1−)]: CHEBI:85228; formula C25H51NO7P, charge -1; SMILES CCCCCCCCCCCCCCCCCCCC(=O)NCCOP(=O)([O-])OC[C@H](O)CO
- H2O [water]: CHEBI:15377; formula H2O, charge 0; SMILES O
Right side:
- N-eicosanoyl ethanolamine [N-(icosanoyl)ethanolamine]: CHEBI:85253; formula C22H45NO2, charge 0; SMILES CCCCCCCCCCCCCCCCCCCC(=O)NCCO
- sn-glycerol 3-phosphate [sn-glycerol 3-phosphate(2−)]: CHEBI:57597; formula C3H7O6P, charge -2; SMILES O=P([O-])([O-])OC[C@H](O)CO
- H(+) [hydron]: CHEBI:15378; formula H, charge 1; SMILES [H+]
Reaction SMILES (left to right): CCCCCCCCCCCCCCCCCCCC(=O)NCCOP(=O)([O-])OC[C@H](O)CO.[H]O[H]>>CCCCCCCCCCCCCCCCCCCC(=O)NCCO.O=P([O-])([O-])OC[C@H](O)CO.[H+]
Status: approved, chemically balanced.

Enzymes curated in Swiss-Prot (4 proteins, 4 organisms):
- Mus musculus (Mouse): Gde1, Glycerophosphodiester phosphodiesterase 1 (Q9JL56; physiological direction left-to-right; experimental; PMID:18227059)
- Bos taurus (Bovine): GDE1, Glycerophosphodiester phosphodiesterase 1 (Q3T0T0; physiological direction left-to-right; by similarity)
- Homo sapiens (Human): GDE1, Glycerophosphodiester phosphodiesterase 1 (Q9NZC3; physiological direction left-to-right; by similarity)
- Rattus norvegicus (Rat): Gde1, Glycerophosphodiester phosphodiesterase 1 (Q9JL55; physiological direction left-to-right; by similarity)

Literature: PMID:18227059

These participants make up RHEA:45440: N-eicosanoyl-sn-glycero-3-phosphoethanolamine + H2O = N-eicosanoyl ethanolamine + sn-glycerol 3-phosphate + H(+)
